RHEA:30695: 3-aminopropanal + NAD(+) + H2O = beta-alanine + NADH + 2 H(+)

Left side:
- 3-aminopropanal [3-ammoniopropanal]: CHEBI:58374; formula C3H8NO, charge 1; SMILES [NH3+]CCC=O
- NAD(+) [NAD(1−)]: CHEBI:57540; formula C21H26N7O14P2, charge -1; SMILES NC(=O)c1ccc[n+]([C@@H]2O[C@H](COP(=O)([O-])OP(=O)([O-])OC[C@H]3O[C@@H](n4cnc5c(N)ncnc54)[C@H](O)[C@@H]3O)[C@@H](O)[C@H]2O)c1
- H2O [water]: CHEBI:15377; formula H2O, charge 0; SMILES O
Right side:
- beta-alanine [β-alanine zwitterion]: CHEBI:57966; formula C3H7NO2, charge 0; SMILES [NH3+]CCC(=O)[O-]
- NADH [NADH(2−)]: CHEBI:57945; formula C21H27N7O14P2, charge -2; SMILES NC(=O)C1=CN([C@@H]2O[C@H](COP(=O)([O-])OP(=O)([O-])OC[C@H]3O[C@@H](n4cnc5c(N)ncnc54)[C@H](O)[C@@H]3O)[C@@H](O)[C@H]2O)C=CC1
- 2 x H(+) [hydron]: CHEBI:15378; formula H, charge 1; SMILES [H+]
Reaction SMILES (left to right): [H]C(=O)CC[NH3+].NC(=O)C1=CC=C[N+]([C@@H]2O[C@H](COP(=O)([O-])OP(=O)([O-])OC[C@H]3O[C@@H](N4C=NC5=C4N=CN=C5N)[C@H](O)[C@@H]3O)[C@@H](O)[C@H]2O)=C1.[H]O[H]>>[NH3+]CCC(=O)[O-].NC(=O)C1=CN([C@@H]2O[C@H](COP(=O)([O-])OP(=O)([O-])OC[C@H]3O[C@@H](N4C=NC5=C4N=CN=C5N)[C@H](O)[C@@H]3O)[C@@H](O)[C@H]2O)C=CC1.[H+].[H+]
Status: approved, chemically balanced.
Gene Ontology function: GO:0102244 3-aminopropanal dehydrogenase (NAD+) activity
Cross-references: MetaCyc RXN-12332; KEGG R00904
Specific form of: an aldehyde + NAD(+) + H2O = a carboxylate + NADH + 2 H(+) (RHEA:16185)

Enzymes curated in Swiss-Prot (15 proteins, 8 organisms):
- Arabidopsis thaliana (Mouse-ear cress): ALDH10A8, Aminoaldehyde dehydrogenase ALDH10A8, chloroplastic (Q9S795; physiological direction left-to-right; experimental; PMID:27725774, PMID:32845293); ALDH10A9, Aminoaldehyde dehydrogenase ALDH10A9, peroxisomal (Q9STS1; physiological direction left-to-right; experimental; PMID:21053011, PMID:27725774, PMID:32845293)
- Malus domestica (Apple) (Pyrus malus): AMADH2, Aminoaldehyde dehydrogenase 2, peroxisomal (A0A0E3T3B5; physiological direction left-to-right; experimental; PMID:26296314); AMADH1, Aminoaldehyde dehydrogenase 1, peroxisomal (A0A0E3T552; physiological direction left-to-right; experimental; PMID:26296314)
- Pisum sativum (Garden pea) (Lathyrus oleraceus): AMADH1, Aminoaldehyde dehydrogenase 1, peroxisomal (Q8VWZ1; physiological direction left-to-right; experimental; PMID:20026072); AMADH2, Aminoaldehyde dehydrogenase 2, peroxisomal (Q93YB2; physiological direction left-to-right; experimental; PMID:20026072, PMID:21740525)
- Pseudomonas aeruginosa (strain ATCC 15692 / DSM 22644 / CIP 104116 / JCM 14847 / LMG 12228 / 1C / PRS 101 / PAO1): PA4189, Aminoacetaldehyde dehydrogenase (Q9HWJ2; experimental; PMID:36727473)
- Saccharomyces cerevisiae (strain ATCC 204508 / S288c) (Baker's yeast): ALD2, Aldehyde dehydrogenase [NAD(P)+] 1 (P47771; physiological direction left-to-right; experimental; PMID:10407263, PMID:12586697); ALD3, Aldehyde dehydrogenase [NAD(P)+] 2 (P54114; physiological direction left-to-right; experimental; PMID:10407263, PMID:12586697)
- Solanum lycopersicum (Tomato) (Lycopersicon esculentum): AMADH2, Aminoaldehyde dehydrogenase 2 (B6ECN9; physiological direction left-to-right; experimental; PMID:23408433); AMADH1, Aminoaldehyde dehydrogenase 1 (Q56R04; physiological direction left-to-right; experimental; PMID:23408433)
- Spinacia oleracea (Spinach): BADH, Aminoaldehyde dehydrogenase BADH (P17202; physiological direction left-to-right; experimental; PMID:22345508)
- Zea mays (Maize): AMADH1A, Aminoaldehyde dehydrogenase 1a (C0P9J6; physiological direction left-to-right; experimental; PMID:23408433); AMADH2, Aminoaldehyde dehydrogenase 2 (C6KEM4; physiological direction left-to-right; experimental; PMID:23408433); AMADH1B, Aminoaldehyde dehydrogenase 1b (G5DDC2; physiological direction left-to-right; experimental; PMID:23408433)

Literature: PMID:26296314, PMID:36727473, PMID:30914451, PMID:27725774
